One subsystem of Genome-scale metabolic model of Staphylococcus epidermidis ATCC 12228 (BioModels MODEL2012220002), a genome-scale metabolic model of Staphylococcus epidermidis ATCC 12228: 537 reactions and 462 genes (part 4 of 4).

398. Proline dehydrogenase, EC 1.5.-.-, 1.5.99.8
   FAD + L-Proline → 1-Pyrroline-5-carboxylate + FADH2 + H+  (cytosol)
   Genes: NP_764992.1

399. 1-pyrroline-5-carboxylate dehydrogenase, EC 1.2.1.88, 1.5.1.12
   1-Pyrroline-5-carboxylate + 2 H2O + NAD+ → L-Glutamate + H+ + NADH  (cytosol)
   Genes: NP_765671.1

400. Pyrroline-5-carboxylate reductase, EC 1.5.1.2
   1-Pyrroline-5-carboxylate + 2 H+ + NADPH → NADP+ + L-Proline  (cytosol)
   Genes: NP_764741.1

401. Choline dehydrogenase, EC 1.1.1.-, 1.1.1.1
   Choline + NAD+ → Betaine aldehyde + H+ + NADH  (cytosol)
   Genes: NP_765720.1

402. Betaine-aldehyde dehydrogenase, EC 1.2.1.8
   Betaine aldehyde + H2O + NAD+ → Glycine betaine + 2 H+ + NADH  (cytosol)
   Genes: NP_765721.1

403. Betaine-aldehyde dehydrogenase, EC 1.2.1.8
   Betaine aldehyde + H2O + NADP+ → Glycine betaine + 2 H+ + NADPH  (cytosol)
   Genes: NP_765721.1

404. Cyclic pyranopterin monophosphate synthase, EC 4.1.99.18
   GTP + H2O → Cyclic pyranopterin monophosphate + Diphosphate  (cytosol)
   Genes: NP_765396.1 or NP_765402.1 or (NP_765396.1 and NP_765402.1)

405. CTP synthase  NH3, EC 6.3.4.2
   ATP + Ammonium + UTP → ADP + CTP + 2 H+ + Phosphate  (cytosol)
   Genes: NP_765280.1

406. Cytochrome oxidase bd (ubiquinol-8: 2 protons)
   2 H+ [cytosol] + 0.5 O2 [cytosol] + Ubiquinol-8 [cytosol] → H2O [cytosol] + Ubiquinone-8 [cytosol] + 2 H+ [extracellular space]
   Genes: NP_764311.1 and NP_764312.1 and NP_764313.1 and NP_764314.1 and NP_764339.1 and NP_764340.1

407. Cytidylate kinase (CMP), EC 2.7.4.14, 2.7.4.25
   ATP + CMP ⇌ ADP + CDP  (cytosol)
   Genes: NP_764721.1

408. Ribonucleoside-diphosphate reductase (CDP), EC 1.17.4.1
   CDP + Reduced thioredoxin → DCDP + H2O + Oxidized thioredoxin  (cytosol)
   Genes: NP_764067.1 or NP_764149.1 or NP_764393.1 or (NP_764068.1 and NP_764069.1)

409. Cytidylate kinase (dCMP), EC 2.7.4.13, 2.7.4.14, 2.7.4.25
   ATP + DCMP ⇌ ADP + DCDP  (cytosol)
   Genes: NP_764721.1

410. Diaminopimelate decarboxylase, EC 4.1.1.20
   Meso-2,6-Diaminoheptanedioate + H+ → CO2 + L-Lysine  (cytosol)
   Genes: NP_764635.1

411. Deoxyinosine kinase
   ATP + Deoxyinosine → ADP + DIMP + H+  (cytosol)
   Genes: NP_763881.1

412. Deoxyribokinase, EC 2.7.1.15
   ATP + Deoxyribose → 2-Deoxy-D-ribose 5-phosphate + ADP + H+  (cytosol)
   Genes: NP_765641.1

413. Beta-fructofuranosidase, EC 3.2.1.26
   H2O + Sucrose 6-phosphate → D-Fructose + D-Glucose 6-phosphate  (cytosol)
   Genes: NP_765195.1

414. Hexokinase (D-fructose:ATP), EC 2.7.1.1, 2.7.1.4
   ATP + D-Fructose → ADP + D-Fructose 6-phosphate + H+  (cytosol)
   Genes: NP_765194.1

415. Gamma glutamyltransferase, EC 3.4.19.-, 3.4.19.13
   Reduced glutathione + H2O → Cys-Gly + L-Glutamate  (extracellular space)
   Genes: NP_765644.1

416. Glycerol dehydrogenase, EC 1.1.1.6
   Glycerol + NAD+ → Dihydroxyacetone + H+ + NADH  (cytosol)
   Genes: NP_763790.1

417. Glycerol kinase, EC 2.7.1.30
   ATP + Glycerol → ADP + Glycerol 3-phosphate + H+  (cytosol)
   Genes: NP_764533.1

418. Glutathione peridoxase, EC 1.11.1.9
   2 Reduced glutathione + Hydrogen peroxide → Oxidized glutathione + 2 H2O  (cytosol)
   Genes: NP_764538.1 or NP_765738.1

419. Glutathione hydralase (periplasmic), EC 3.4.19.-, 3.4.19.13
   Reduced glutathione + H2O → Cys-Gly + L-Glutamate  (periplasm)
   Genes: NP_765644.1

420. GTP cyclohydrolase I, EC 3.5.4.16
   GTP + H2O → 2-Amino-4-hydroxy-6-(erythro-1,2,3-trihydroxypropyl)dihydropteridine triphosphate + Formate + H+  (cytosol)
   Genes: NP_763892.1 or NP_764065.1

421. Alkaline phosphatase  Dihydroneopterin, EC 3.1.3.1
   2-Amino-4-hydroxy-6-(erythro-1,2,3-trihydroxypropyl)dihydropteridine triphosphate + 3 H2O → Dihydroneopterin + 2 H+ + 3 Phosphate  (cytosol)
   Genes: NP_765752.1

422. Dihydroneopterin aldolase reversible, EC 4.1.2.25
   Dihydroneopterin ⇌ 6-hydroxymethyl dihydropterin + Glycolaldehyde  (cytosol)
   Genes: NP_765823.1

423. 6-hydroxymethyl-dihydropterin pyrophosphokinase, EC 2.7.6.3
   6-hydroxymethyl dihydropterin + ATP → 6-hydroxymethyl-dihydropterin pyrophosphate + AMP + H+  (cytosol)
   Genes: NP_765822.1

424. Dihydropteroate synthase, EC 2.5.1.15
   4-Aminobenzoate + 6-hydroxymethyl-dihydropterin pyrophosphate → Dihydropteroate + Diphosphate  (cytosol)
   Genes: NP_765824.1

425. Glycolaldehyde dehydrogenase, EC 1.2.1.21
   Glycolaldehyde + H2O + NAD+ → Glycolate + 2 H+ + NADH  (cytosol)
   Genes: NP_765622.1 or NP_765721.1

426. 6-pyruvoyltetrahydropterin synthase, EC 4.2.3.12
   2-Amino-4-hydroxy-6-(erythro-1,2,3-trihydroxypropyl)dihydropteridine triphosphate → 6-Pyruvoyl-5,6,7,8-tetrahydropterin + Inorganic triphosphate  (cytosol)
   Genes: NP_764041.1

427. Inorganic triphosphatase, EC 3.6.1.25
   H2O + Inorganic triphosphate → H+ + Phosphate + Diphosphate  (cytosol)
   Genes: NP_765588.1

428. 6-carboxy-5,6,7,8-tetrahydropterin synthase, EC 4.1.2.50
   2-Amino-4-hydroxy-6-(erythro-1,2,3-trihydroxypropyl)dihydropteridine triphosphate + H2O → Acetaldehyde + 6-carboxy-5,6,7,8-tetrahydropterin + H+ + Inorganic triphosphate  (cytosol)
   Genes: NP_764041.1

429. 7-deaza-7-carboxyguanine synthase, EC 4.3.99.3
   6-carboxy-5,6,7,8-tetrahydropterin + H+ → 7-deaza-7-carboxyguanine + Ammonium  (cytosol)
   Genes: NP_763670.1

430. CCGC
   7-deaza-7-carboxyguanine + ATP + Ammonium → 7-cyano-7-carbaguanine + ADP + H+ + H2O + Phosphate  (cytosol)
   Genes: NP_764042.1

431. GTP cyclohydrolase II
   GTP + 3 H2O → Formate + 2 H+ + Diphosphate + 2 5 Diamino 6 hydroxy 4 5 phosphoribosylamino pyrimidine  (cytosol)
   Genes: NP_764994.1

432. Diaminohydroxyphosphoribosylaminopyrimidine deaminase
   H+ + H2O + 2 5 Diamino 6 hydroxy 4 5 phosphoribosylamino pyrimidine → 5-Amino-6-(5'-phosphoribosylamino)uracil + Ammonium  (cytosol)
   Genes: NP_764996.1

433. 5-amino-6-(5-phosphoribosylamino)uracil reductase, EC 1.1.1.193
   5-Amino-6-(5'-phosphoribosylamino)uracil + H+ + NADPH → 5-Amino-6-(5'-phosphoribitylamino)uracil + NADP+  (cytosol)
   Genes: NP_764993.1 and NP_764995.1

434. Pyrimidine phosphatase, EC 3.1.3.-, 3.1.3.104
   5-Amino-6-(5'-phosphoribitylamino)uracil + H2O → 4-(1-D-Ribitylamino)-5-aminouracil + Phosphate  (cytosol)
   Genes: NP_764993.1 and NP_764995.1

435. GTP diphosphokinase, EC 2.7.6.5
   ATP + GTP → AMP + Guanosine 3'-diphosphate 5'-triphosphate  (cytosol)
   Genes: NP_764250.1 or NP_764870.1

436. Histidinol dehydrogenase, EC 1.1.1.23
   H2O + L-Histidinol + 2 NAD+ → 3 H+ + L-Histidine + 2 NADH  (cytosol)
   Genes: NP_763827.1

437. Hydroxypyruvate reductase (NADH), EC 1.1.1.26, 1.1.1.29, 1.1.1.81
   H+ + Hydroxypyruvate + NADH → (R)-Glycerate + NAD+  (cytosol)
   Genes: NP_764177.1 or NP_765101.1 or NP_765434.1

438. Glycerate kinase, EC 2.7.1.31
   ATP + (R)-Glycerate → 3-Phospho-D-glycerate + ADP + H+  (cytosol)
   Genes: NP_764079.1 or NP_765554.1

439. Phosphoglycerate dehydrogenase, EC 1.1.1.95
   3-Phospho-D-glycerate + NAD+ → 3-Phosphohydroxypyruvate + H+ + NADH  (cytosol)
   Genes: NP_764956.1 or NP_765101.1

440. Phosphoglycerate mutase, EC 5.4.2.1, 5.4.2.11, 5.4.2.12
   D-Glycerate 2-phosphate ⇌ 3-Phospho-D-glycerate  (cytosol)
   Genes: NP_764115.1 or NP_764142.1 or NP_765550.1 or NP_765701.1 or NP_765919.1

441. Glycerate kinase, EC 2.7.1.165, 2.7.1.31
   ATP + (R)-Glycerate → D-Glycerate 2-phosphate + ADP + H+  (cytosol)
   Genes: NP_764079.1

442. Hydroxypyruvate reductase (NADPH), EC 1.1.1.-, 1.1.1.79, 1.1.1.81
   H+ + Hydroxypyruvate + NADPH → (R)-Glycerate + NADP+  (cytosol)
   Genes: NP_764177.1 or NP_765101.1

443. Homoserine dehydrogenase (NADPH), EC 1.1.1.3
   L-Homoserine + NADP+ ⇌ L-Aspartate 4-semialdehyde + H+ + NADPH  (cytosol)
   Genes: NP_764564.1

444. Homoserine kinase, EC 2.7.1.39
   ATP + L-Homoserine → ADP + H+ + O-Phospho-L-homoserine  (cytosol)
   Genes: NP_764566.1

445. Threonine synthase, EC 4.2.3.1
   H2O + O-Phospho-L-homoserine → Phosphate + L-Threonine  (cytosol)
   Genes: NP_764565.1

446. THRAi, EC 4.1.2.5
   L-Threonine → Acetaldehyde + Glycine  (cytosol)
   Genes: NP_764550.1

447. 3-isopropylmalate dehydrogenase, EC 1.1.1.85
   3-Carboxy-2-hydroxy-4-methylpentanoate + NAD+ → 3-Carboxy-4-methyl-2-oxopentanoate + H+ + NADH  (cytosol)
   Genes: NP_765214.1

448. 2-Oxo-4-methyl-3-carboxypentanoate decarboxylation, EC 1.1.1.85
   3-Carboxy-4-methyl-2-oxopentanoate + H+ → 4-Methyl-2-oxopentanoate + CO2  (cytosol)
   Genes: NP_765214.1 (can also be spontaneous)

449. 3-isopropylmalate dehydratase, EC 4.2.1.33
   3-Carboxy-2-hydroxy-4-methylpentanoate ⇌ 2-Isopropylmaleate + H2O  (cytosol)
   Genes: NP_765215.1 and NP_765216.2

450. D-Lactaldehyde NAD+ oxidoreductase (glutathione-formylating)
   Reduced glutathione + D-Lactaldehyde + NAD+ ⇌ H+ + (R)-S-Lactoylglutathione + NADH  (cytosol)
   Genes: NP_765653.1

451. Alpha glucosidase, EC 3.2.1.20
   H2O + Maltose → 2 D-Glucose  (cytosol)
   Genes: NP_764746.1

452. Myo-inositol 1-phosphatase, EC 3.1.3.25
   H2O + 1D-myo-Inositol 1-phosphate → Myo-Inositol + Phosphate  (cytosol)
   Genes: NP_764360.1 or NP_765439.1

453. Murein polymerizing transglycosylase
   2 Undecaprenyl-diphospho-N-acetylmuramoyl-(N-acetylglucosamine)-L-ala-D-glu-meso-2,6-diaminopimeloyl-D-ala-D-ala + 4 H+ → Two linked disacharide pentapeptide murein units (uncrosslinked, middle of chain) + 2 Undecaprenyl diphosphate  (extracellular space)
   Genes: NP_764693.1

454. Murein crosslinking transpeptidase 1A:(A2pm->D-ala) (periplasm)
   Two linked disacharide pentapeptide murein units (uncrosslinked, middle of chain) → D-Alanine + Two disacharide linked murein units, pentapeptide crosslinked tetrapeptide (A2pm->D-ala) (middle of chain)  (extracellular space)
   Genes: NP_764693.1

455. Murein crosslinking transpeptidase 1B:(A2pm->A2pm) (periplasm)
   Two linked disacharide pentapeptide murein units (uncrosslinked, middle of chain) → D-Alanyl-D-alanine + Two disacharide linked murein units, pentapeptide corsslinked tripeptide (A2pm->A2pm) (middle of chain)  (extracellular space)
   Genes: NP_764693.1

456. Murein polymerizing transglycosylase 2 (three linked units)
   Two linked disacharide pentapeptide murein units (uncrosslinked, middle of chain) + Undecaprenyl-diphospho-N-acetylmuramoyl-(N-acetylglucosamine)-L-ala-D-glu-meso-2,6-diaminopimeloyl-D-ala-D-ala + 2 H+ → Three linked disacharide pentapeptide murein units (uncrosslinked, middle of chain) + Undecaprenyl diphosphate  (extracellular space)
   Genes: NP_764693.1

457. Murein crosslinking transpeptidase 1A:(A2pm->D-ala) (periplasm)
   Three linked disacharide pentapeptide murein units (uncrosslinked, middle of chain) → 2 D-Alanine + Three disacharide linked murein units (pentapeptide crosslinked tetrapeptide (A2pm->D-ala) tetrapeptide corsslinked tetrapeptide (A2pm->D-ala)) (middle of chain)  (extracellular space)
   Genes: NP_764693.1

458. NADH dehydrogenase (ubiquinone-8 )
   H+ + NADH + Ubiquinone-8 → NAD+ + Ubiquinol-8  (cytosol)
   Genes: NP_763952.1 and NP_764187.1 and NP_764190.1 and NP_764201.1 and NP_765654.1 and NP_765888.1

459. NADH dehydrogenase (ubiquinone-8 & 3.5 protons), EC 1.6.5.3
   4.5 H+ [cytosol] + NADH [cytosol] + Ubiquinone-8 [cytosol] → NAD+ [cytosol] + Ubiquinol-8 [cytosol] + 3.5 H+ [extracellular space]
   Genes: NP_763952.1 and NP_764187.1 and NP_764190.1 and NP_764201.1 and NP_765654.1 and NP_765888.1

460. NAD kinase, EC 2.7.1.23
   ATP + NAD+ → ADP + H+ + NADP+  (cytosol)
   Genes: NP_764251.1

461. Nitrate reductase (Ubiquinol-8)
   2 H+ [cytosol] + Nitrate [cytosol] + Ubiquinol-8 [cytosol] → H2O [cytosol] + Nitrite [cytosol] + Ubiquinone-8 [cytosol] + 2 H+ [extracellular space]
   Genes: NP_765527.1 and NP_765528.1 and NP_765529.1 and NP_765530.1

462. 5'-nucleotidase (CMP), EC 3.1.3.5, 3.1.3.91
   CMP + H2O → Cytidine + Phosphate  (cytosol)
   Genes: NP_765813.1

463. 5'-nucleotidase (AMP), EC 3.1.3.5
   AMP + H2O → Adenosine + Phosphate  (cytosol)
   Genes: NP_765813.1

464. Adenosine kinase, EC 2.7.1.20, 2.7.1.74
   Adenosine + ATP → ADP + AMP + H+  (cytosol)
   Genes: NP_763880.1

465. Nucleoside triphosphate pyrophosphorylase (ditp), EC 3.6.1.-, 3.6.1.66
   DITP + H2O → DIMP + H+ + Diphosphate  (cytosol)
   Genes: NP_764399.1 or NP_765833.1

466. Nucleoside triphosphate pyrophosphorylase (xtp), EC 3.6.1.-, 3.6.1.66
   H2O + XTP → H+ + Diphosphate + Xanthosine 5'-phosphate  (cytosol)
   Genes: NP_764399.1

467. Nucleoside triphosphate pyrophosphorylase (itp), EC 3.6.1.-, 3.6.1.8, 3.6.1.9
   H2O + ITP → H+ + IMP + Diphosphate  (cytosol)
   Genes: NP_764399.1 or NP_765833.1

468. Octanoate non-lipoylated apo domain ligase
   ATP + H+ + Octanoate (n-C8:0) → AMP + Octanoate (protein bound) + Diphosphate  (cytosol)
   Genes: NP_764283.1

469. 2-oxopent-4-enoate hydratase, EC 4.2.1.80
   H2O + 2-Oxopent-4-enoate → 4-Hydroxy-2-oxopentanoate  (cytosol)
   Genes: NP_765911.1

470. Pyridoxine 5-phosphate phosphatase, EC 3.1.3.74
   H2O + Pyridoxine 5'-phosphate → Phosphate + Pyridoxine  (cytosol)
   Genes: NP_764176.1 or NP_764225.1

471. Phosphoglycolate phosphatase, EC 3.1.3.18
   2-Phosphoglycolate + H2O → Glycolate + Phosphate  (cytosol)
   Genes: NP_763877.1 or NP_763898.1 or NP_765450.1

472. Phosphomannomutase, EC 5.4.2.8
   D-Mannose 1-phosphate ⇌ D-Mannose 6-phosphate  (cytosol)
   Genes: NP_765597.1

473. Phosphomevalonate kinase, EC 2.7.4.2
   ATP + R 5 Phosphomevalonate → ADP + R 5 Diphosphomevalonate  (cytosol)
   Genes: NP_763918.1

474. Diphosphomevalonate decarboxylase, EC 4.1.1.33
   ATP + R 5 Diphosphomevalonate → ADP + CO2 + Isopentenyl diphosphate + Phosphate  (cytosol)
   Genes: NP_763917.1

475. Dimethylallyltranstransferase, EC 2.5.1.1
   Dimethylallyl diphosphate + Isopentenyl diphosphate → Geranyl diphosphate + Diphosphate  (cytosol)
   Genes: NP_764757.1

476. Geranyltranstransferase, EC 2.5.1.10
   Geranyl diphosphate + Isopentenyl diphosphate → Farnesyl diphosphate + Diphosphate  (cytosol)
   Genes: NP_764757.1

477. Isopentenyl-diphosphate D-isomerase, EC 5.3.3.2
   Isopentenyl diphosphate ⇌ Dimethylallyl diphosphate  (cytosol)
   Genes: NP_765480.1

478. Phosphomethylpyrimidine kinase, EC 2.7.4.7
   4-Amino-2-methyl-5-phosphomethylpyrimidine + ATP + H+ → 2-Methyl-4-amino-5-hydroxymethylpyrimidine diphosphate + ADP  (cytosol)
   Genes: NP_763904.1 or NP_765247.1

479. Inorganic diphosphatase, EC 3.6.1.1
   H2O + Diphosphate → H+ + 2 Phosphate  (cytosol)
   Genes: NP_764935.1 or NP_765157.1 or NP_765588.1

480. Raffinose hydrolyzing enzyme, EC 3.2.1.26
   H2O + Raffinose → D-Fructose + Melibiose  (cytosol)
   Genes: NP_765195.1

481. Ribokinase, EC 2.7.1.15
   ATP + D-Ribose → ADP + H+ + Alpha-D-Ribose 5-phosphate  (cytosol)
   Genes: NP_765641.1

482. L-ribulokinase (L-ribulose), EC 2.7.1.16
   ATP + L-Ribulose → ADP + H+ + L-Ribulose 5-phosphate  (cytosol)
   Genes: NP_765469.1

483. Ribonucleoside-diphosphate reductase (ADP), EC 1.17.4.1
   ADP + Reduced thioredoxin → DADP + H2O + Oxidized thioredoxin  (cytosol)
   Genes: NP_764067.1 or NP_764149.1 or NP_764393.1 or (NP_764068.1 and NP_764069.1)

484. Ribonucleoside-diphosphate reductase (GDP), EC 1.17.4.1
   GDP + Reduced thioredoxin → DGDP + H2O + Oxidized thioredoxin  (cytosol)
   Genes: NP_764067.1 or NP_764149.1 or NP_764393.1 or (NP_764068.1 and NP_764069.1)

485. Deoxyguanylate kinase (dGMP:ATP), EC 2.7.4.12, 2.7.4.13, 2.7.4.8
   ATP + DGMP ⇌ ADP + DGDP  (cytosol)
   Genes: NP_764440.1

486. Ribonucleoside-diphosphate reductase (UDP), EC 1.17.4.1
   Reduced thioredoxin + UDP → DUDP + H2O + Oxidized thioredoxin  (cytosol)
   Genes: NP_764067.1 or NP_764149.1 or NP_764393.1 or (NP_764068.1 and NP_764069.1)

487. Uridylate kinase (dUMP), EC 2.7.4.13, 2.7.4.4, 2.7.4.9
   ATP + DUMP ⇌ ADP + DUDP  (cytosol)
   Genes: NP_764489.1

488. Ribonucleoside triphosphate reductase  ATP, EC 1.17.4.2
   ATP + Reduced thioredoxin → DATP + H2O + Oxidized thioredoxin  (cytosol)
   Genes: NP_764149.1 or NP_765727.1

489. Ribonucleoside triphosphate reductase  GTP, EC 1.17.4.2
   GTP + Reduced thioredoxin → DGTP + H2O + Oxidized thioredoxin  (cytosol)
   Genes: NP_764149.1 or NP_765727.1

490. Ribonucleoside triphosphate reductase  UTP, EC 1.17.4.2
   Reduced thioredoxin + UTP → DUTP + H2O + Oxidized thioredoxin  (cytosol)
   Genes: NP_764149.1 or NP_765727.1

491. Sulfate adenylyltransferase, EC 2.7.7.4
   ATP + H+ + Sulfate → Adenosine 5'-phosphosulfate + Diphosphate  (cytosol)
   Genes: NP_764275.1 or NP_765730.1

492. Adenylyl-sulfate kinase, EC 2.7.1.25
   Adenosine 5'-phosphosulfate + ATP → ADP + H+ + 3'-Phosphoadenylyl sulfate  (cytosol)
   Genes: NP_765311.1 or NP_765729.1

493. Phosphoadenylyl-sulfate reductase (thioredoxin), EC 1.8.4.8
   3'-Phosphoadenylyl sulfate + Reduced thioredoxin → 2 H+ + Adenosine 3',5'-bisphosphate + Sulfite + Oxidized thioredoxin  (cytosol)
   Genes: NP_764149.1 or NP_764393.1 or NP_765736.1

494. Sulfite reductase (NADPH2), EC 1.8.1.2
   4 H+ + 3 NADPH + Sulfite → 3 H2O + Hydrogen sulfide + 3 NADP+  (cytosol)
   Genes: NP_765734.1 or NP_765735.1

495. Cysteine synthase, EC 2.5.1.47, 2.5.1.65
   O-Acetyl-L-serine + Hydrogen sulfide → Acetate + L-Cysteine  (cytosol)
   Genes: NP_765825.1 or NP_765879.1

496. Adenosine 5'-phosphosulfate reductase;, EC 1.8.4.10
   Adenosine 5'-phosphosulfate + Reduced thioredoxin → AMP + 2 H+ + Sulfite + Oxidized thioredoxin  (cytosol)
   Genes: NP_765736.1

497. Succinyl-diaminopimelate desuccinylase, EC 3.5.1.18
   H2O + N-Succinyl-LL-2,6-diaminoheptanedioate → LL-2,6-Diaminoheptanedioate + Succinate  (cytosol)
   Genes: NP_763771.1 or NP_764979.1

498. L-serine deaminase, EC 4.3.1.15, 4.3.1.17, 4.3.1.19
   L-Serine → Ammonium + Pyruvate  (cytosol)
   Genes: NP_765635.1 and NP_765636.1

499. Shikimate kinase, EC 2.7.1.71
   ATP + Shikimate → ADP + H+ + Shikimate 5-phosphate  (cytosol)
   Genes: NP_764779.1

500. O succinylhomoserine lyase  elimination   reversible, EC 2.5.1.48, 4.2.99.9, 4.3.1.-
   H2O + O-Succinyl-L-homoserine → 2-Oxobutanoate + H+ + Ammonium + Succinate  (cytosol)
   Genes: NP_765878.1

501. Succinate dehyrdogenase
   FADH2 + Ubiquinone-8 → FAD + Ubiquinol-8  (cytosol)
   Genes: NP_764395.1 and NP_764396.1 and NP_764397.1

502. Sucrose hydrolyzing enzyme, EC 2.4.1.10, 2.4.1.4, 2.4.1.9, 3.2.1.10, 3.2.1.20, 3.2.1.26, 3.2.1.48
   H2O + Sucrose → D-Fructose + D-Glucose  (cytosol)
   Genes: NP_765195.1

503. Thiaminase, EC 3.5.99.2
   H2O + Thiamin → 4-Amino-5-hydroxymethyl-2-methylpyrimidine + 4-Methyl-5-(2-hydroxyethyl)-thiazole  (cytosol)
   Genes: NP_765248.1

504. Hydroxyethylthiazole kinase, EC 2.7.1.50
   4-Methyl-5-(2-hydroxyethyl)-thiazole + ATP → 4-Methyl-5-(2-phosphoethyl)-thiazole + ADP + H+  (cytosol)
   Genes: NP_765246.1

505. Urease, EC 3.5.1.5
   2 H+ + H2O + Urea → CO2 + 2 Ammonium  (cytosol)
   Genes: NP_765416.2 and NP_765417.1 and NP_765418.1 and NP_765419.1 and NP_765420.1 and NP_765421.1 and NP_765422.1

506. Xylulokinase, EC 2.7.1.17
   ATP + D-Xylulose → ADP + H+ + D-Xylulose 5-phosphate  (cytosol)
   Genes: NP_765640.1

507. Arsenate reductase (thioredoxin), EC 1.20.4.-, 1.20.4.4, 1.20.4.1
   Arsenate + Reduced thioredoxin + H+ → Arsenite + Oxidized thioredoxin + H2O  (cytosol)
   Genes: NP_764810.1

508. 6-carboxyhexanoate-CoA ligase, EC 6.2.1.14
   Pimelate + ATP + CoA → Diphosphate + AMP + Pimeloyl-CoA  (cytosol)
   Genes: NP_763737.1

509. Pyridoxal kinase, EC 2.7.1.35
   Pyridoxal + ATP → ADP + H+ + Pyridoxal 5'-phosphate  (cytosol)
   Genes: NP_763904.1

510. Catalase, EC 1.11.1.21, 1.11.1.6
   2 Hydrogen peroxide → 2 H2O + O2  (cytosol)
   Genes: NP_764571.1

511. Purine nucleoside phosphorylase  nebularine, EC 2.4.2.1
   Nebularine + Phosphate → Purine C5H5N4 + Alpha-D-Ribose 1-phosphate  (cytosol)
   Genes: NP_765292.1

512. 5 formethyltetrahydrofolate cyclo ligase, EC 6.3.3.2
   5-Formyltetrahydrofolate + ATP → ADP + 5,10-Methenyltetrahydrofolate + Phosphate  (cytosol)
   Genes: NP_764791.1

513. Alcohol dehydrogenase (L-lactaldehyde), EC 1.1.1.6, 1.1.1.78, 1.1.1.21
   L-Lactaldehyde + NAD+ → H+ + Methylglyoxal + NADH  (cytosol)
   Genes: NP_763790.1

514. Phosphate acetyltransferase, EC 2.3.1.8, 2.3.1.222
   Phosphate + Propanoyl-CoA ⇌ Propanoyl phosphate + CoA  (cytosol)
   Genes: NP_763914.1

515. Phospho N acetylmuramoyl pentapeptide transferase alpha glutamate, EC 2.7.8.13
   UDP-N-acetylmuramoyl-L-alanyl-D-glutamyl-L-lysyl-D-alanyl-D-alanine + Undecaprenyl phosphate → Undecaprenyl-diphospho-N-acetylmuramoyl-L-alanyl-D-glutamyl-L-lysyl-D-alanyl-D-alanine + UMP  (cytosol)
   Genes: NP_764412.1

516. Phospho-N-acetylmuramoyl-pentapeptide-transferase (gamma-glutamate), EC 2.7.8.13
   UDP-N-acetylmuramoyl-L-alanyl-gamma-D-glutamyl-L-lysyl-D-alanyl-D-alanine + Undecaprenyl phosphate → UMP + Undecaprenyl-diphospho-N-acetylmuramoyl-L-alanyl-gamma-D-glutamyl-L-lysyl-D-alanyl-D-alanine  (cytosol)
   Genes: NP_764412.1

517. ADPribose diphosphatase, EC 3.6.1.13
   ADPribose + H2O → AMP + 2 H+ + Alpha-D-Ribose 5-phosphate  (cytosol)
   Genes: NP_764738.1

518. Aminomethyltransferase, EC 2.1.2.10
   5-Formyltetrahydrofolate + H+ → H2O + 5,10-Methenyltetrahydrofolate  (cytosol)
   Genes: NP_764777.1

519. Diacylglycerol kinase (n-C16:0), EC 2.7.1.107
   1,2-Diacyl-sn-glycerol (dihexadecanoyl, n-C16:0) + ATP → ADP + H+ + 1,2-dihexadecanoyl-sn-glycerol 3-phosphate  (cytosol)
   Genes: NP_765138.1

520. 3-Oxo-glutaryl-[ACP] methyl ester dehydratase, EC 4.2.1.59
   3-Hydroxyglutaryl-[acyl-carrier protein] methyl ester → Enoylglutaryl-[acyl-carrier protein] methyl ester + H2O  (cytosol)
   Genes: NP_765252.1

521. Glutaminase, EC 1.4.7.1, 3.5.1.38, 6.3.4.2, 6.3.5.2, 6.3.5.5, 6.3.5.4, 3.5.1.2, 1.4.1.13, 4.3.3.6
   L-Glutamine + H2O → L-Glutamate + Ammonium  (periplasm)
   Genes: NP_765280.1

522. Purine nucleoside phosphorylase, EC 2.4.2.1, 2.4.2.-
   Phosphate + N Ribosylnicotinamide → H+ + Nicotinamide + Alpha-D-Ribose 1-phosphate  (cytosol)
   Genes: NP_765292.1

523. Formimidoylglutamase, EC 3.5.3.8
   N-Formimidoyl-L-glutamate + H+ + H2O → Formamide + L-Glutamate  (cytosol)
   Genes: NP_765462.1

524. GDP diphosphokinase, EC 2.7.6.5
   ATP + GDP → Guanosine 3',5'-bis(diphosphate) + AMP  (cytosol)
   Genes: NP_765607.1

525. Deoxycytidine kinase, EC 2.7.1.145, 2.7.1.213, 2.7.1.74
   ATP + Deoxycytidine → ADP + DCMP + H+  (cytosol)
   Genes: NP_763880.1

526. DCMP deaminase, EC 3.5.4.12
   DCMP + H2O + H+ → DUMP + Ammonium  (cytosol)
   Genes: NP_764830.1

527. 5'-nucleotidase (dUMP), EC 3.1.3.5, 3.1.3.89
   DUMP + H2O → Deoxyuridine + Phosphate  (cytosol)
   Genes: NP_763940.1 or NP_764093.1 or NP_764405.1 or NP_765813.1

528. Deoxyuridine kinase (ATP:Deoxyuridine), EC 2.7.1.145, 2.7.1.21
   ATP + Deoxyuridine → ADP + DUMP + H+  (cytosol)
   Genes: NP_765272.1

529. 5'-nucleotidase (dCMP), EC 3.1.3.5, 3.1.3.89
   DCMP + H2O → Deoxycytidine + Phosphate  (cytosol)
   Genes: NP_764093.1 or NP_765813.1

530. Deoxycytidine deaminase, EC 3.5.4.5
   Deoxycytidine + H+ + H2O → Ammonium + Deoxyuridine  (cytosol)
   Genes: NP_764810.1

531. Deoxyadenosine kinase, EC 2.7.1.145, 2.7.1.74, 2.7.1.76
   ATP + Deoxyadenosine → ADP + DAMP + H+  (cytosol)
   Genes: NP_763880.1

532. 5'-nucleotidase (dAMP), EC 3.1.3.5, 3.1.3.89
   DAMP + H2O → Deoxyadenosine + Phosphate  (cytosol)
   Genes: NP_764093.1 or NP_765813.1

533. Deoxyguanosine kinase, EC 2.7.1.113, 2.7.1.145, 2.7.1.74
   ATP + Deoxyguanosine → ADP + DGMP + H+  (cytosol)
   Genes: NP_763881.1

534. 5'-nucleotidase (dGMP), EC 3.1.3.5, 3.1.3.89
   DGMP + H2O → Deoxyguanosine + Phosphate  (cytosol)
   Genes: NP_764093.1 or NP_765813.1

535. Purine-nucleoside phosphorylase (Deoxyguanosine), EC 2.4.2.4, 2.4.2.1
   Deoxyguanosine + Phosphate → 2-Deoxy-D-ribose 1-phosphate + Guanine  (cytosol)
   Genes: NP_765292.1

536. L-idonate 5-dehydrogenase, EC 1.1.1.264, 1.1.1.366
   L-Idonate + NAD+ → 5-Dehydro-D-gluconate + H+ + NADH  (cytosol)
   Genes: NP_763875.1

537. L-indonate 5-dehydrogenase (NADP), EC 1.1.1.264
   5-Dehydro-D-gluconate + H+ + NADPH → L-Idonate + NADP+  (cytosol)
   Genes: NP_763875.1

Subsystem: sep01100